# High-throughput cluster 22
Organism: Saccharomyces cerevisiae S288C
Source: YHTP2008, clusters from affinity purification and mass spectrometry

Subunits:
HAT1
HAT2
HHF1
HHF2
HHT1
HHT2
HIF1
HMO1
HTA2
PSH1

Related known complex: Nucleosomal protein complex; HAT B complex